NKX2-4 (Homo sapiens): relations recorded in Comparative Toxicogenomics Database

NKX2-4 is affected by FR900359 [PMID 37730182]; N(alpha)-methyl-L-tryptophan [PMID 31054353]; aflatoxin B1 [PMID 27153756]; benzo[a]pyrene [PMID 27901495]; butanal [PMID 26079696]; cadmium atom [PMID 24376830]; valproic acid [PMID 29154799].